MNXR131980: peptide deformylase

Reaction: N-Formyl-Nva-Ala-Ser (MNXM168558) + H2O (WATER) = Nva-Ala-Ser (MNXM168712) + formate (MNXM39)
Not balanced or not checked.
Compounds:
- N-Formyl-Nva-Ala-Ser (MNXM168558; sabiorkM:28752)
- H2O (WATER; mnx:WATER), H2O, charge 0, SMILES [H]O[H]
- Nva-Ala-Ser (MNXM168712; sabiorkM:28751)
- formate (MNXM39; chebi:15740), CHO2, charge -1, SMILES [H]C(=O)[O-]
EC numbers: 3.5.1.88 (peptide deformylase)

The same reaction in each source database:
- SABIO-RK 13364: H2O + N-Formyl-Nva-Ala-Ser = Formate + Nva-Ala-Ser
